Organism: Vibrio vulnificus (strain YJ016)

Sub-pathway: CTP from cytidine
Step 1 of 3: Uridine kinase, gene udk (VV1261), UniProt Q7MM12, EC 2.7.1.48
  uridine + ATP = UMP + ADP + H(+) [RHEA:16825]
  cytidine + ATP = CMP + ADP + H(+) [RHEA:24674]
  Location: Cytoplasm
  Evidence for the pathway: by sequence model

Pathway: CTP biosynthesis via salvage pathway (pyrimidine metabolism) in Vibrio vulnificus (strain YJ016).
